Rpl23: innate immunity interactions
Curated in InnateDB. Organism: Mus musculus.

- Eed physically associates with Rpl23 (physical association). coimmunoprecipitation, stem cell, embryo, PMID 24457600